Possible Homo sapiens genes, matched automatically to the figure's text: PLCB3, PLCB4, PLCG1, PLCB1, PLCE1, PLCD4, PLCD3, PLCB2, PLCD1, PLCG2, PLCZ1

Caption: A cartoon representation of phospholipase beta (PLCβ) signaling. PLCβ hydrolyzes membrane-bound PtdIns(4,5)P2 to inositol 1,4,5-trisphophate (IP3) and diacylglycerol (DAG), which are important second messengers in the downstream signaling pathway, regulating Ca2+ mobilization and protein kinase C (PKC) activation.
Paper: Nuclear Inositides and Inositide-Dependent Signaling Pathways in Myelodysplastic Syndromes. Jie Xian, et al. Cells. 2020 Mar;9(3):697. PMC7140618, Figure 1
Pathway figure: Cartoon representation of phospholipase beta (PLCB) signaling
